# PALB2
Organism: Homo sapiens
Identifier: Q86YC2
Protein name: Partner and localizer of BRCA2

Regulation collected from pathway and interaction resources:
BRCA1 (Breast cancer type 1 susceptibility protein) activates PALB2 [BioGRID, HINT, IntAct, SPIKE; PMID 28089683, 19369211, 22193777, 26649820, 28319063, 19268590]
ATR (Serine/threonine-protein kinase ATR) activates PALB2 [REACH, SIGNOR, Sparser; PMID 28089683, 33169439, 34301763]
ATM (Serine-protein kinase ATM) acts on PALB2 [REACH, SPIKE; PMID 28089683, 17525332]
E2F4 (Transcription factor E2F4) regulates transcription of PALB2 [HTRIdb; PMID 17531812]
Small molecules without a cited paper, each acts on PALB2: 135565082, 23725625, 5746, 9931954 [CancerDrugsDB]
Binding partners, no direction known: KEAP1 [HINT, HuRI, IntAct; PMID 22331464, 26649820, 33961781, 34591612, 32296183]; MORF4L1 [DIP, HINT, IntAct; PMID 22244764, 25960410, 20332121, 21466675, 22193777, 33961781, 34591612, 34946951]

Intercellular roles and location: intracellular